EC 3.1.3.8: 3-phytase (BRENDA) (part 13 of 16)
Reaction: myo-inositol hexakisphosphate + H2O = 1D-myo-inositol 1,2,4,5,6-pentakisphosphate + phosphate

Suleimanova, A.D.; Beinhauer, A.; Valeeva, L.R.; Chastukhina, I.B.; Balaban, N.P.; Shakirov, E.V.; Greiner, R.; Sharipova, M.R. Novel glucose-1-phosphatase with high phytase activity and unusual metal ion activation from soil bacterium Pantoea sp. strain 3.5.1 (2015), Appl. Environ. Microbiol., 81, 6790-6799 .
Organisms: Pantoea sp. 3.5.1
Protein: A0A075FFV0 (isolated from soil collected from four different ecological and geographical habitats of the Republic of Tatarstan, Russia, forest near the village Agerze, Aznakaevo District)
Natural substrates and products: the bifunctional enzyme also exhibits glucose-1-phosphatase, cf. EC 3.1.3.10; myo-inositol hexakisphosphate + H2O -> 1D-myo-inositol 1,2,4,5,6-pentakisphosphate + phosphate
Substrates and products: glucose-1-phosphatase enzymes and, specifically, Agp phytases are known to have a broad substrate specificity. The bifunctional enzyme from Pantoea sp. 3.5.1 exhibits 3-phytase activity, and also glucose-1-phosphatase, cf. EC 3.1.3.10. Broad substrate specificity, substrates are phytate and many other phosphate-containing substrates, such as AMP, NADP, pNPP, 1-naphthyl phosphate, glucose phosphates, beta-glycerol phosphate, and diphosphate, overview
Metals and ions: Ca2+ (2fold activation at 1 mM); Mg2+ (2fold activation at 1 mM); Mn2+ (2fold activation at 1 mM); no effect by Co2+ at 1 mM
Inhibitors (-): Cu2+ (16% inhibition at 1 mM); Fe2+ (10% inhibition at 1 mM); no effect by Co2+ at 1 mM; Zn2+ (42% inhibition at 1 mM)
KM: enzyme kinetics, also with other substrates, such as AMP, NADP, pNPP, 1-naphthyl phosphate, glucose phosphates, beta-glycerol phosphate, and diphosphate, overview; 0.28 mM for myo-inositol hexakisphosphate (recombinant His-tagged enzyme, pH and temperature not specified in the publication)
Specific activity: 5.92 µmol/min/mg (purified recombinant His-tagged enzyme, pH and temperature not specified in the publication, substrate alpha-D-glucose 1-phosphate)
Function: evolution (the enzyme AgpP from Pantoea sp. 3.5.1. belongs to the Agp subfamily of histidine acid phosphatases with 3-phytase specificity. The amino acid sequence of the Pantoea sp. 3.5.1 AgpP phytase harbors an N-terminal RHNLRAP motif (where the italicized residues are variable) and a C-terminal HD motif, which are the structural hallmarks of the highly conserved catalytic core of histidine acid phosphatases (HAPs) [consensus sequence RH(G/N)XRXP/HD, where the slash separates the N- and C-terminal sequences]); physiological function (AgpP phytase and its unusual regulation by metal ions highlight the remarkable diversity of phosphorus metabolism regulation in soil bacteria)
Localisation: extracellular
Source tissue: ability of the Pantoea sp. 3.5.1 isolate to grow with insoluble Ca-phytate as the sole source of phosphorus, not due to the secretion of an extracellular phytase. Growth dynamics and extracellular and intracellular phytate-hydrolyzing activities of Pantoea sp. 3.5.1 culture, overview
Subunits: monomer (1 * 48000, native enzyme, SDS-PAGE)
Molecular weight: 55000-57000 Da (native enzyme, gel filtration)
pH optimum: 4.5
pH range: 2.5-8 (activity range, profile overview, narrow optimum, over 50% activity only at pH 4.0-5.0)
Temperature optimum: 37 °C
Temperature range: 10-65 °C (activity range, profile overview)
pH stability: 4-9 (1 h, 4°C, the purified native phytase does not show any significant decline in activity at pH 4.0-5.5, almost 80% of the activity is lost at pH 9.0. At the optimum pH 4.5, the enzyme retains over 90% of its initial activity even after 10 days of incubation)
Thermal stability: 10-65 °C (purified AgpP phytase remains stable for 1 h at a temperature interval of 10-45°C losing only up to 20% of activity at 45°C, only 40% and 12% of its maximum activity are retained at 55°C and 65°C, respectively); 70 °C (purified enzyme, 1 h, inactivation)
Cloning: gene agpP, DNA and amino acid sequence determination and analysis, recombinant expression of His6-tagged enzyme lacking the signal peptide in Escherichia coli
Purification: native enzyme by dialysis, anion exchange chromatography, and gel filtration, recombinant His6-tagged enzyme lacking the signal peptide from Escherichia coli by nickel affinity chromatography. Native extracellular enzyme 528fold by dialysis, anion and cation exchange chromatography, and gel filtration
Names used: agpP; AgpP phytase; cf. EC 3.1.3.10

Tan, H.; Wu, X.; Xie, L.; Huang, Z.; Peng, W.; Gan, B. Identification and characterization of a mesophilic phytase highly resilient to high-temperatures from a fungus-garden associated metagenome (2016), Appl. Microbiol. Biotechnol., 100, 2225-2241 .
Organisms: Dendroctonus frontalis
Natural substrates and products: myo-inositol hexakisphosphate + H2O -> 1D-myo-inositol 1,2,4,5,6-pentakisphosphate + phosphate (highly preferred substrate)
Substrates and products: enzyme rPhysXT52 shows nonspecific phosphohydrolytic activity with 4-nitrophenyl phosphate, 1-naphthyl phosphate, 2-naphthyl phosphate, phenyl phosphate, 2-glycerophosphate, glucose-6-phosphate, fructose-6-phosphate, fructose-1,6-diphosphate, AMP, ADP, ATP, and NADP+, overview; myo-inositol hexakisphosphate + H2O -> 1D-myo-inositol 1,2,4,5,6-pentakisphosphate + phosphate
Metals and ions: Ca2+ (slightly elevates the phytase activity at 20 mM but inhibits the activity at a higher concentration of 50 mM)
Activators (+): CTAB (20% activation at 1% w/v); glycerol (activates by 38% at 10% v/v); no effect by EDTA at 0.1-20 mM; Tween 20 (about 22% and 30% activation at 0.5% and 1% v/v, respectively); Tween 80 (about 27% and 35% activation at 0.5% and 1% v/v, respectively)
Inhibitors (-): 2-mercaptoethanol (20% inhibition at 1 mM, 66% at 5 mM); Ag+ (about 40% inhibition at 1 mM, 82% at 5 mM); Al3+ (67% inhibition at 1 mM, 88% at 5 mM); Ba2+ (about 60% inhibition at 1 mM, 83% at 5 mM); Ca2+ (slightly elevates the phytase activity at 20 mM but inhibits the activity at a higher concentration of 50 mM); Cd2+ (92.5% inhibition at 1 mM); citrate (slight inhibition at 20-100 mM); Co2+ (about 69% inhibition at 1 mM, 83% at 5 mM); Cr3+ (87% inhibition at 1 mM); Cu2+ (72% inhibition at 5 mM); DTT (23% inhibition at 1 mM, 88% at 5 mM); Fe2+ (9% inhibition at 5 mM); glycerol (inhibits by 14% at 20% v/v); Mg2+ (has no significant influence at low concentrations of 1 and 5 mM and inhibits the phytase activity at high concentrations of 20 and 50 mM); Mn2+ (67% inhibition at 5 mM); no effect by EDTA at 0.1-20 mM; Ni2+ (about 55% inhibition at 1 mM, 78% at 5 mM); Pb2+ (94% inhibition at 1 mM, almost complete inhibition at 5 mM); PMSF (44% inhibition at 2 mM); SDS (73% inhibition at 0.1% w/v, 85% at 0.5% w/v, and 94% at 2% w/v); Triton-X-100 (12% inhibition at 0.5% v/v, 37% at 1% v/v); Urea (30% inhibition at 2 M, 44% at 4 M); Zn2+ (53% inhibition at 5 mM)
KM: Michaelis-Menten kinetics; 0.262 mM for myo-inositol hexakisphosphate (recombinant enzyme, pH 3.9, 52.5°C); 0.326 mM for myo-inositol hexakisphosphate (recombinant enzyme, pH 3.9, 37°C)
kcat: 284600 s-1 for myo-inositol hexakisphosphate (recombinant enzyme, pH 3.9, 37°C); 375200 s-1 for myo-inositol hexakisphosphate (recombinant enzyme, pH 3.9, 52.5°C)
kcat/KM: 873006 mM-1 s-1 for myo-inositol hexakisphosphate (recombinant enzyme, pH 3.9, 37°C); 1432060 mM-1 s-1 for myo-inositol hexakisphosphate (recombinant enzyme, pH 3.9, 52.5°C)
Specific activity: 4175 µmol/min/mg (purified recombinant enzyme, pH 3.9, 52.5°C)
Function: evolution (the enzyme belongs to the histidine acid phosphatase (HAP) family phytases present in insect-cultivated fungus gardens); structural model of rPhyXT52 is deduced by homology modeling using the Yersinia kristensenii phytase (PDB ID 4ARV) structure as template, overview
Variants: E378A/D128A/D71A/E443A (site-directed mutagenesis, mutant rPhyXT52:DELTASB1,3,6,7 with loss of four salt bridges); E378A/D178A (site-directed mutagenesis, mutant rPhyXT52:DELTASB1,5 with loss of two salt bridges); E378A/R56A/D128A/D267A/D178A/D71A/E443A (site-directed mutagenesis, mutant rPhyXT52:DELTASB1-7 with loss of seven salt bridges); E378A/R56A/D267A/E443A (site-directed mutagenesis, mutant rPhyXT52:DELTASB1,2,4,7 with loss of four salt bridges); construction of mutants that lose salt bridges through the mutations, the combinations of the disabled salt bridges are randomly selected. The mutants show reduced melting temperatures and reduced optimum reaction temperature compared to wild-type rPhyXT52, overview; R56A/D128A (site-directed mutagenesis, mutant rPhyXT52:DELTASB2,3 with loss of two salt bridges)
Subunits: monomer (1 * 52000, recombinant enzyme, SDS-PAGE)
Molecular weight: 51700 Da (recombinant enzyme, gel filtration)
pH optimum: 3.9 (recombinant enzyme)
pH range: 3-6 (activity range, mesophilic phytase, profile overview)
Temperature optimum: 52.5 °C
Thermal stability: 60-100 °C (purified recombinant enzyme, half-life at 60, 80, and 100°C is approximate 5.6 h, 2.1 h, and 27 min, respectively. At 80°C, recombinant PhyXT52 retains about 90% residual activity after 20 min, and at 100°C more than 93% residual activity are retained after 15 min and over 83% after 20 min. Melting temperatures of wild-type rPhyXT52 and mutant enzymes rPhyXT52:DELTASB1,5, rPhyXT52:DELTASB2,3, rPhyXT52:DELTASB1,2,4,7, rPhyXT52:DELTASB1,3,6,7, rPhyXT52:DELTASB1-7 are 60.5°C, 58.2°C; 59.7°C; 54.6°C, 55.2°C, and 52.8°C. Half-lifes of mutants are determined at 60-100°C, overview)
Cloning: gene phyTX52, phylogenetic analysis, recombinant overexpression of wild-type enzyme in Escherichia coli strain BL21(DE3)
Purification: recombinant enzyme from Escherichia coli strain BL21(DE3)
Names used: PhyTX52

Koerfer, G.; Novoa, C.; Kern, J.; Balla, E.; Gruetering, C.; Davari, M.D.; Martinez, R.; Vojcic, L.; Schwaneberg, U. Directed evolution of an acid Yersinia mollaretii phytase for broadened activity at neutral pH (2018), Appl. Microbiol. Biotechnol., 102, 9607-9620 .
Organisms: Yersinia mollaretii, Yersinia mollaretii ATCC 43969, Yersinia mollaretii CIP 103324, Yersinia mollaretii CNY 7263, Yersinia mollaretii DSM 18520, Yersinia mollaretii WAIP 204
Protein: ymoll0001_15150 (C4S833) [Yersinia mollaretii, Yersinia mollaretii ATCC 43969, Yersinia mollaretii CIP 103324, Yersinia mollaretii CNY 7263, Yersinia mollaretii DSM 18520, Yersinia mollaretii WAIP 204]
Natural substrates and products: myo-inositol hexakisphosphate + H2O -> 1D-myo-inositol 1,2,4,5,6-pentakisphosphate + phosphate [Yersinia mollaretii, Yersinia mollaretii CNY 7263, Yersinia mollaretii DSM 18520, Yersinia mollaretii CIP 103324, Yersinia mollaretii ATCC 43969, Yersinia mollaretii WAIP 204]
Substrates and products: 4-methylumbelliferyl phosphate + H2O -> 4-methylumbelliferone + phosphate (phytase activity detection using 4-methylumbelliferyl phosphate as substrate) [Yersinia mollaretii, Yersinia mollaretii CNY 7263, Yersinia mollaretii DSM 18520, Yersinia mollaretii CIP 103324, Yersinia mollaretii ATCC 43969, Yersinia mollaretii WAIP 204]
KM: 1.562 mM for 4-methylumbelliferyl phosphate (recombinant mutant T44V/K45E, pH 6.6, 37°C) [Yersinia mollaretii]; 1.598 mM for 4-methylumbelliferyl phosphate (recombinant mutant T44I/K45E, pH 6.6, 37°C) [Yersinia mollaretii]; 3.495 mM for 4-methylumbelliferyl phosphate (recombinant wild-type enzyme, pH 6.6, 37°C) [Yersinia mollaretii]
kcat: 5.33 s-1 for 4-methylumbelliferyl phosphate (recombinant wild-type enzyme, pH 6.6, 37°C) [Yersinia mollaretii]; 10.18 s-1 for 4-methylumbelliferyl phosphate (recombinant mutant T44V/K45E, pH 6.6, 37°C) [Yersinia mollaretii]; 10.42 s-1 for 4-methylumbelliferyl phosphate (recombinant mutant T44I/K45E, pH 6.6, 37°C) [Yersinia mollaretii]
kcat/KM: 1.53 mM-1 s-1 for 4-methylumbelliferyl phosphate (recombinant wild-type enzyme, pH 6.6, 37°C) [Yersinia mollaretii]; 6.2 mM-1 s-1 for 4-methylumbelliferyl phosphate (recombinant mutant T44I/K45E, pH 6.6, 37°C) [Yersinia mollaretii]; 6.52 mM-1 s-1 for 4-methylumbelliferyl phosphate (recombinant mutant T44V/K45E, pH 6.6, 37°C) [Yersinia mollaretii]
Specific activity: 0.25 µmol/min/mg (recombinant wild-type enzyme, pH 6.6, 37°C) [Yersinia mollaretii]; 1.68 µmol/min/mg (recombinant mutant T44I/K45E, pH 6.6, 37°C) [Yersinia mollaretii]; 1.79 µmol/min/mg (recombinant mutant T44V/K45E, pH 6.6, 37°C) [Yersinia mollaretii]
Function: evolution (the enzyme belongs to the histidine acid phosphatases) [Yersinia mollaretii]; homology structure modeling of Yersinia mollaretii phytase using the Yersinia kristensenii phytase apo-form structure (PDB ID 4ARV), Hafnia alvei phytase in complex with tartrate (PDB ID 4ARU), Hafnia alvei phytase in complex with myo-inositol hexakissulphate (PDB ID 4ARO), Hafnia alvei phytase apo-form (PDB ID 4ARS), and Escherichia coli phytase with bound phytate in the active site (PDB ID 1DKQ) as templates, location of active site loop [Yersinia mollaretii]
Variants: I15T (site-directed mutagenesis, the mutant shows increased activity compared to the wild-type enzyme) [Yersinia mollaretii]; I15T/R162G (site-directed mutagenesis, the mutant shows increased activity compared to the wild-type enzyme) [Yersinia mollaretii]; I15V/P62S (site-directed mutagenesis, the mutant shows increased activity compared to the wild-type enzyme) [Yersinia mollaretii]; I15Y/P94S (site-directed mutagenesis, the mutant shows increased activity compared to the wild-type enzyme) [Yersinia mollaretii]; K45E (site-directed mutagenesis, the mutant shows increased activity compared to the wild-type enzyme) [Yersinia mollaretii]; L398S/C342G (site-directed mutagenesis, the mutant shows increased activity compared to the wild-type enzyme) [Yersinia mollaretii]; M1T/H146R (site-directed mutagenesis, the mutant shows increased activity compared to the wild-type enzyme) [Yersinia mollaretii]; directed evolution identifies the key positions T44 and K45 for increased YmPh activity at neutral pH. Both positions are located in the active site loop of the phytase and have a synergistic effect on activity with a broadened pH spectrum. Kinetic characterization of the improved variants, YmPh-M10 (T44I/K45E) and YmPh-M16 (T44V/K45E), show up to sevenfold increased specific activity and up to 2.2fold reduced KM at pH 6.6 under screening conditions compared to Yersinia mollaretii phytase wild-type (YmPhWT). pH-Dependence of wild-type and mutant enzymes, overview [Yersinia mollaretii]; T44I/K45E (site-directed mutagenesis, the active site loop mutant shows increased activity compared to the wild-type enzyme, hybrid homology modeling) [Yersinia mollaretii]; T44M (site-directed mutagenesis, the mutant shows increased activity compared to the wild-type enzyme) [Yersinia mollaretii]; T44R/K45M (site-directed mutagenesis, the mutant shows increased activity compared to the wild-type enzyme) [Yersinia mollaretii]; T44V/K45A (site-directed mutagenesis, the mutant shows increased activity compared to the wild-type enzyme) [Yersinia mollaretii]; T44V/K45D (site-directed mutagenesis, the mutant shows increased activity compared to the wild-type enzyme) [Yersinia mollaretii]; T44V/K45E (site-directed mutagenesis, the active site loop mutant shows increased activity compared to the wild-type enzyme, hybrid homology modeling) [Yersinia mollaretii]; T44V/K45S (site-directed mutagenesis, the mutant shows increased activity compared to the wild-type enzyme) [Yersinia mollaretii]; T44V/K45W (site-directed mutagenesis, the mutant shows increased activity compared to the wild-type enzyme) [Yersinia mollaretii]; T44V/K45Y (site-directed mutagenesis, the mutant shows increased activity compared to the wild-type enzyme) [Yersinia mollaretii]; Y27C/K45E/K306E (site-directed mutagenesis, the mutant shows increased activity compared to the wild-type enzyme) [Yersinia mollaretii]
pH optimum: 5.6 [Yersinia mollaretii]
pH range: pH-dependence of wild-type and mutant enzymes, overview [Yersinia mollaretii]; 5.6-7.4 (the activity of the wild-tyype enzyme YmPhWT decreases drastically by 14fold from pH 5.6 to pH 7.4) [Yersinia mollaretii]
Temperature optimum: 37 °C (assay at) [Yersinia mollaretii]
Cloning: gene appA, random YmPh mutant libraries generation and screening, recombinant expression in Escherichia coli strain BL21 Gold (DE3)lacIQ [Yersinia mollaretii]
Names used: AppA [Yersinia mollaretii]; histidine acid phosphatase [Yersinia mollaretii]; YmPh [Yersinia mollaretii]

Bandyopadhyay, D.; Das, K.; Sen, S. Purification of thermo and acid tolerant extracellular phytase from a new soil isolate of Amycolatopsis vancoresmycina S-12 (2017), Biocatal. Agricult. Biotechnol., 11, 302-306 .
Organisms: Amycolatopsis vancoresmycina, Amycolatopsis vancoresmycina S-12
Protein: isolated from soil, India [Amycolatopsis vancoresmycina, Amycolatopsis vancoresmycina S-12]
Natural substrates and products: myo-inositol hexakisphosphate + H2O -> 1D-myo-inositol 1,2,4,5,6-pentakisphosphate + phosphate [Amycolatopsis vancoresmycina, Amycolatopsis vancoresmycina S-12]
Substrates and products: myo-inositol hexakisphosphate + H2O -> 1D-myo-inositol 1,2,4,5,6-pentakisphosphate + phosphate (phytate) [Amycolatopsis vancoresmycina, Amycolatopsis vancoresmycina S-12]
Metals and ions: Mg2+ (activates 17% at 10 mM) [Amycolatopsis vancoresmycina]; no or poor effect by Mn2+ and Zn2+ at 10 mM [Amycolatopsis vancoresmycina]
Inhibitors (-): Ca2+ (40% inhibition at 10 mM) [Amycolatopsis vancoresmycina]; Cu2+ (20% inhibition at 10 mM) [Amycolatopsis vancoresmycina]; Fe2+ (30% inhibition at 10 mM) [Amycolatopsis vancoresmycina]
Function: physiological function (the enzyme promotes plant growth showing a significant effect, with an increase of 10% of root and 25% of shoot length, resulting in a 2.2fold increase in biomass) [Amycolatopsis vancoresmycina]
Localisation: extracellular [Amycolatopsis vancoresmycina]
Subunits: monomer (1 * 53000, SDS-PAGE and native PAGE) [Amycolatopsis vancoresmycina]; peptide mass fingerprinting, MALDI-TOF mass spectrometry [Amycolatopsis vancoresmycina]
Molecular weight: 53000 Da (native PAGE) [Amycolatopsis vancoresmycina]
pH optimum: 5.5 [Amycolatopsis vancoresmycina]
Temperature optimum: 37 °C [Amycolatopsis vancoresmycina]
Temperature range: 20-90 °C (activity range, profile overview) [Amycolatopsis vancoresmycina]
pI: 5.4 (isoelectric focussing) [Amycolatopsis vancoresmycina]
pH stability: 8 (purified native extracellular enzyme, most stable at) [Amycolatopsis vancoresmycina]
Thermal stability: 60 °C (purified native extracellular enzyme, completely stable up to) [Amycolatopsis vancoresmycina]; 70 °C (purified native extracellular enzyme, loss of 50% activity) [Amycolatopsis vancoresmycina]; 90 °C (purified native extracellular enzyme, loss of about 90% activity) [Amycolatopsis vancoresmycina]; 100 °C (purified native extracellular enzyme, inactivation) [Amycolatopsis vancoresmycina]
Purification: native extracellular enzyme from culture medium 5.51fold by ammonium sulfate fractionation, dialysis, and anion exchange chromatography, and gel filtration, to near homogeneity [Amycolatopsis vancoresmycina]

Singh, J.; Joshi, M.C.; Bhatnagar, R. Cloning and expression of mycobacterial glutamine synthetase gene in Escherichia coli (2004), Biochem. Biophys. Res. Commun., 30, 634-638 .
Organisms: Thermothelomyces thermophilus, Thermothelomyces thermophilus ATCC 42464, Thermothelomyces thermophilus BCRC 31852, Thermothelomyces thermophilus DSM 1799
Protein: MYCTH_2306203 (G2QH47) (i.e. Myceliophthora thermophila) [Thermothelomyces thermophilus, Thermothelomyces thermophilus ATCC 42464, Thermothelomyces thermophilus BCRC 31852, Thermothelomyces thermophilus DSM 1799]
Natural substrates and products: myo-inositol hexakisphosphate + H2O -> 1D-myo-inositol 1,2,4,5,6-pentakisphosphate + phosphate [Thermothelomyces thermophilus, Thermothelomyces thermophilus ATCC 42464, Thermothelomyces thermophilus BCRC 31852, Thermothelomyces thermophilus DSM 1799]
KM: thermodynamics [Thermothelomyces thermophilus]; 0.156 mM for myo-inositol hexakisphosphate (native enzyme, pH 5.0, 60°C) [Thermothelomyces thermophilus]
kcat: 37.8 s-1 for myo-inositol hexakisphosphate (native enzyme, pH 5.0, 60°C) [Thermothelomyces thermophilus]
kcat/KM: 242.3 mM-1 s-1 for myo-inositol hexakisphosphate (native enzyme, pH 5.0, 60°C) [Thermothelomyces thermophilus]
Specific activity: 52.4 µmol/min/mg (purified native enzyme, pH 5.0, 60°C) [Thermothelomyces thermophilus]
Subunits: x * 90000, native enzyme, SDS-PAGE [Thermothelomyces thermophilus]
pH optimum: 5 [Thermothelomyces thermophilus]
Temperature optimum: 60 °C [Thermothelomyces thermophilus]
Thermal stability: 60 °C (purified native enzyme, pH 5.0, has a half-life of 16 h) [Thermothelomyces thermophilus]; 80 °C (purified native enzyme, pH 5.0, has a half-life of 1.5 h) [Thermothelomyces thermophilus]
Cloning: gene MYCTH_2306203, construction of rSt-Phy gene using overlap extension PCR for removal of an intron, recombinant expression of His-tagged enzyme in Escherichia coli strain BL21 (DE3), subcloning in Escherichia coli strain DH5alpha [Thermothelomyces thermophilus]
Purification: recombinant refolded His-tagged enzyme from Escherichia coli strain BL21(DE3) by nickel affinity chromatography and dialysis to homogeneity [Thermothelomyces thermophilus]
Renaturation: recombinant enzyme from Escherichia coli inclusion bodies is solubilized by 8 M urea [Thermothelomyces thermophilus]
Names used: MYCTH_2306203 (locus name) [Thermothelomyces thermophilus]; St-Phy [Thermothelomyces thermophilus]

Chen, W.; Ye, L.; Guo, F.; Lv, Y.; Yu, H. Enhanced activity of an alkaline phytase from Bacillus subtilis 168 in acidic and neutral environments by directed evolution (2015), Biochem. Eng. J., 98, 137-143 .
Organisms: Bacillus subtilis, Bacillus subtilis 168
Protein: phy (P42094) [Bacillus subtilis, Bacillus subtilis 168]
Natural substrates and products: myo-inositol hexakisphosphate + H2O -> 1D-myo-inositol 1,2,4,5,6-pentakisphosphate + phosphate [Bacillus subtilis, Bacillus subtilis 168]
KM: Lineweaver-Burk kinetics [Bacillus subtilis]; 0.39 mM for myo-inositol hexakisphosphate (pH 4.5, 37°C, recombinant mutant D24G/K70R/K111E/N121S) [Bacillus subtilis]; 0.49 mM for myo-inositol hexakisphosphate (pH 4.5, 37°C, recombinant mutant D24G/K265N) [Bacillus subtilis]; 0.54 mM for myo-inositol hexakisphosphate (pH 4.5, 37°C, recombinant mutant D24G) [Bacillus subtilis]; 0.78 mM for myo-inositol hexakisphosphate (pH 4.5, 37°C, recombinant wild-type enzyme) [Bacillus subtilis]; 1.4 mM for myo-inositol hexakisphosphate (pH 7.0, 37°C, recombinant mutant D24G) [Bacillus subtilis]; 1.5 mM for myo-inositol hexakisphosphate (pH 7.0, 37°C, recombinant mutant D24G/K70R/K111E/N121S) [Bacillus subtilis]; 1.77 mM for myo-inositol hexakisphosphate (pH 7.0, 37°C, recombinant mutant D24G/K265N) [Bacillus subtilis]; 2.19 mM for myo-inositol hexakisphosphate (pH 7.0, 37°C, recombinant wild-type enzyme) [Bacillus subtilis]
kcat: 1837.8 s-1 for myo-inositol hexakisphosphate (pH 4.5, 37°C, recombinant wild-type enzyme) [Bacillus subtilis]; 2450.5 s-1 for myo-inositol hexakisphosphate (pH 4.5, 37°C, recombinant mutant D24G/K70R/K111E/N121S) [Bacillus subtilis]; 2510.3 s-1 for myo-inositol hexakisphosphate (pH 4.5, 37°C, recombinant mutant D24G/K265N) [Bacillus subtilis]; 2527.8 s-1 for myo-inositol hexakisphosphate (pH 4.5, 37°C, recombinant mutant D24G) [Bacillus subtilis]; 4965.7 s-1 for myo-inositol hexakisphosphate (pH 7.0, 37°C, recombinant wild-type enzyme) [Bacillus subtilis]; 7367.6 s-1 for myo-inositol hexakisphosphate (pH 7.0, 37°C, recombinant mutant D24G) [Bacillus subtilis]; 7860 s-1 for myo-inositol hexakisphosphate (pH 7.0, 37°C, recombinant mutant D24G/K70R/K111E/N121S) [Bacillus subtilis]; 8430.1 s-1 for myo-inositol hexakisphosphate (pH 7.0, 37°C, recombinant mutant D24G/K265N) [Bacillus subtilis]
kcat/KM: 2267.5 mM-1 s-1 for myo-inositol hexakisphosphate (pH 7.0, 37°C, recombinant wild-type enzyme) [Bacillus subtilis]; 2368.3 mM-1 s-1 for myo-inositol hexakisphosphate (pH 4.5, 37°C, recombinant wild-type enzyme) [Bacillus subtilis]; 4695.6 mM-1 s-1 for myo-inositol hexakisphosphate (pH 4.5, 37°C, recombinant mutant D24G) [Bacillus subtilis]; 4767.2 mM-1 s-1 for myo-inositol hexakisphosphate (pH 7.0, 37°C, recombinant mutant D24G/K265N) [Bacillus subtilis]; 5080.3 mM-1 s-1 for myo-inositol hexakisphosphate (pH 4.5, 37°C, recombinant mutant D24G/K265N) [Bacillus subtilis]; 5231.8 mM-1 s-1 for myo-inositol hexakisphosphate (pH 7.0, 37°C, recombinant mutant D24G/K70R/K111E/N121S) [Bacillus subtilis]; 5258.8 mM-1 s-1 for myo-inositol hexakisphosphate (pH 7.0, 37°C, recombinant mutant D24G) [Bacillus subtilis]; 6235.5 mM-1 s-1 for myo-inositol hexakisphosphate (pH 4.5, 37°C, recombinant mutant D24G/K70R/K111E/N121S) [Bacillus subtilis]
Specific activity: 1.71 µmol/min/mg (purified recombinant His-tagged wild-type enzyme, pH 4.5, 37°C) [Bacillus subtilis]; 6.32 µmol/min/mg (purified recombinant His-tagged wild-type enzyme, pH 7.0, 37°C) [Bacillus subtilis]; 12.81 µmol/min/mg (purified recombinant His-tagged mutant K265E, pH 7.0, 60°C) [Bacillus subtilis]; 13.82 µmol/min/mg (purified recombinant His-tagged wild-type enzyme, pH 7.0, 60°C) [Bacillus subtilis]; 15.68 µmol/min/mg (purified recombinant His-tagged mutant S51A, pH 7.0, 60°C) [Bacillus subtilis]; 17.24 µmol/min/mg (purified recombinant His-tagged mutant S51A/K265E, pH 7.0, 60°C) [Bacillus subtilis]; 17.93 µmol/min/mg (purified recombinant His-tagged mutant D24G, pH 7.0, 60°C) [Bacillus subtilis]; 18.14 µmol/min/mg (purified recombinant His-tagged mutant D24G/S51A, pH 7.0, 60°C) [Bacillus subtilis]; 18.17 µmol/min/mg (purified recombinant His-tagged mutant D24G/N121S, pH 7.0, 60°C) [Bacillus subtilis]; 18.88 µmol/min/mg (purified recombinant His-tagged mutant D24G/K111E, pH 7.0, 60°C) [Bacillus subtilis]; 19.27 µmol/min/mg (purified recombinant His-tagged mutant D24G/K265E, pH 7.0, 60°C) [Bacillus subtilis]; 19.33 µmol/min/mg (purified recombinant His-tagged mutant D24G/S51A/K265E, pH 7.0, 60°C) [Bacillus subtilis]; 19.67 µmol/min/mg (purified recombinant His-tagged mutant D24G/K70R, pH 7.0, 60°C) [Bacillus subtilis]; 19.72 µmol/min/mg (purified recombinant His-tagged mutant D24G/K265N, pH 7.0, 60°C) [Bacillus subtilis]; 19.73 µmol/min/mg (purified recombinant His-tagged mutant D24G/K70R/K111E/N121S, pH 7.0, 60°C) [Bacillus subtilis]
Function: molecular docking of wild-type and mutant enzymes, homology modelling using the enzyme structure of the phytase from Bacillus amyloliquefaciens (PDB ID 2POO) as the template, overview. Residues D24, S51 and K70 have a relatively large influence on the catalytic activity probably because they are adjacent to the active site cleft. The enzyme is composed of six beta-sheets and possesses six calcium binding sites. The 25 amino acid residues except V60, involved in calcium binding, are highly conserved [Bacillus subtilis]
Variants: D24G (site-directed mutagenesis, the mutant shows 29.7% activity compared to the wild-type at pH 7.0, 60°C, and 76.6% at pH 4.5, 37°C) [Bacillus subtilis]; D24G/K111E (site-directed mutagenesis, the mutant shows increased activity compared to wild-type at pH 7.0, 60°C) [Bacillus subtilis]; D24G/K265E (site-directed mutagenesis, the mutant shows increased activity compared to wild-type at pH 7.0, 60°C) [Bacillus subtilis]; D24G/K265N (site-directed mutagenesis, the mutant shows 42.7% activity compared to the wild-type at pH 7.0, 60°C, and 84.2% at pH 4.5, 37°C) [Bacillus subtilis]; D24G/K265N (site-directed mutagenesis, the mutant shows increased activity compared to wild-type at pH 7.0, 60°C) [Bacillus subtilis]; D24G/K70R (site-directed mutagenesis, the mutant shows increased activity compared to wild-type at pH 7.0, 60°C) [Bacillus subtilis]; D24G/K70R/K111E/N121S (site-directed mutagenesis, the mutant shows 42.8% activity compared to the wild-type at pH 7.0, 60°C, and 121.1% at pH 4.5, 37°C) [Bacillus subtilis]; D24G/N121S (site-directed mutagenesis, the mutant shows increased activity compared to wild-type at pH 7.0, 60°C) [Bacillus subtilis]; D24G/S51A (site-directed mutagenesis, the mutant shows slightly decreased activity compared to wild-type at pH 7.0, 60°C) [Bacillus subtilis]; D24G/S51A/K265E (site-directed mutagenesis, the mutant shows increased activity compared to wild-type at pH 7.0, 60°C) [Bacillus subtilis]; D24G/S51P (site-directed mutagenesis, inactive mutant) [Bacillus subtilis]; K265E (site-directed mutagenesis, the mutant shows increased activity compared to wild-type at pH 7.0, 60°C) [Bacillus subtilis]; directed evolution and library screening, pH and tempearture profiles of the mutant enzymes compared to the wild-type enzyme, detailed overview [Bacillus subtilis]; S51A (site-directed mutagenesis, the mutant shows 13.5% activity compared to the wild-type at pH 7.0, 60°C, and 79.5% at pH 4.5, 37°C) [Bacillus subtilis]; S51A/K265E (site-directed mutagenesis, the mutant shows increased activity compared to wild-type at pH 7.0, 60°C) [Bacillus subtilis]
pH optimum: 7 [Bacillus subtilis]
Temperature optimum: 60 °C [Bacillus subtilis]
Cloning: gene phy, recombinant expression of His-tagged wild-type and mutant enzymes in Escherichia coli strain BL21 [Bacillus subtilis]
Purification: recombinant His-tagged wild-type and mutant enzymes from Escherichia coli strain BL21 by nickel affinity chromatography [Bacillus subtilis]
Names used: alkaline phytase [Bacillus subtilis]; Phy [Bacillus subtilis]; phy168 [Bacillus subtilis]

Chanderman, A.; Puri, A.; Permaul, K.; Singh, S. Production, characteristics and applications of phytase from a rhizosphere isolated Enterobacter sp. ACSS (2016), Bioprocess Biosyst. Eng., 39, 1577-1587 .
Organisms: Enterobacter sp. ACSS
Protein: isolated from a rhizosphere
Natural substrates and products: myo-inositol hexakisphosphate + H2O -> 1D-myo-inositol pentakisphosphate + phosphate (phosphate cleavage position is not determined, cf. EC 3.1.3.8 and 3.1.3.26)
Substrates and products: hydrolysis of insoluble metal-phytates, overview. The enzyme is also active with 4-nitrophenyl phosphate, sodium diphosphate, glucose-1-phosphate, and glucose-6-phosphate
Metals and ions: Ca2+ (activates); Mg2+ (activates); Mn2+ (activates)
Inhibitors (-): Ba2+; cetyltrimethylammoniumbromid (CTAB); Cu2+; DTT; EDTA; Fe2+; the enzyme is fairly stable in the presence of pepsin under physiological conditions; Pb2+; SDS; Triton X-100; Tween 20; Tween 80; Zn2+
KM: Michealis-Menten kinetics; 0.21 mM for myo-inositol hexakisphosphate (pH 2.5, 60°C)
kcat: 1640 s-1 for myo-inositol hexakisphosphate (pH 2.5, 60°C)
kcat/KM: 7809.5 mM-1 s-1 for myo-inositol hexakisphosphate (pH 2.5, 60°C)
Specific activity: 805.98 µmol/min/mg (purified enzyme, pH 2.5, 60°C)
Function: physiological function (phytase degrades phytates to release phosphate and other essential ions. It is widespread in nature, found in plants, animals and microorganisms. The use of phytase reduces phosphate excretion in monogastric animals and avoids supplementation of feeds with inorganic phosphate. Animal stomach is the main functional site for phytase-mediated dephosphorylation in the gastrointestinal tract)
Source tissue: optimization of process parameters for phytase production by Enterobacter sp. ACSS leads to a 4.6fold improvement in submerged fermentation, which is enhanced further in fed-batch fermentation
Subunits: monomer (1 * 62000, SDS-PAGE)
Molecular weight: 62000 Da
pH optimum: 2.5
pH range: 2-6 (activity range)
Temperature optimum: 60 °C
Temperature range: 40-80 °C (activity range)
pH stability: 2 (purified enzyme, retains complete activity for 120 min); 2-6 (half-life of the enzyme at pH 2.0, 3.0, 4.0, 5.0 and 6.0 is 577.5, 433.1, 770.0, 247.5 and 91.2 min, respectively); 3-4 (purified enzyme, loss of 10% activity after 120 min); 5 (purified enzyme, loss of 30% activity after 120 min); 6 (purified enzyme, loss of 60% activity after 120 min, and of all activity after 240 min)
Thermal stability: 50-80 °C (half-life of the enzyme at 50, 60, 70 and 80°C is 866.2, 693.0, 37.8 and 11.3 min, respectively. The activity is lost completely at 80°C after 55 min incubation); 80 °C (half-life is 11.3 min)
Purification: native enzyme 14.22fold by ammonium sulfate fractionation, anion exchange chromatography, and gel filtration, to homogeneity
Application: food industry (the enzyme can be applied in dephytinizing animal feeds, and the baking industry. Effect of phytase supplementation in different doses on bread characteristics, overview)
Names used: cf. EC 3.1.3.26; myo-inositolhexakisphosphate phosphohydrolase; phytase